GPSM3: pathway-derived functional interactions
Reactome functional interaction network. Organism: Homo sapiens.

- GPSM3 inhibits (-) [inhibition] ACKR3, ADORA1, ADORA3, ADRA2A, ADRA2B, ADRA2C, AGT, AGTR2, ANXA1, APLN, APLNR, APP, BDKRB1, BDKRB2, C3, C3AR1, C5, C5AR1, CASR, CCL1, CCL13, CCL16, CCL19, CCL20, CCL21, CCL23, CCL25, CCL27, CCL28, CCL4, CCL5, CCR1, CCR10, CCR2, CCR3, CCR4, CCR5, CCR6, CCR7, CCR8, CCR9, CHRM2, CHRM4, CNR1, CNR2, CORT, CX3CL1, CX3CR1, CXCL1, CXCL10, CXCL11, CXCL12, CXCL13, CXCL16, CXCL2, CXCL3, CXCL5, CXCL6, CXCL8, CXCL9, CXCR1, CXCR2, CXCR3, CXCR4, CXCR5, CXCR6, DRD3, DRD4, FPR1, FPR2, FPR3, GABBR1, GABBR2, GAL, GALR1, GALR2, GALR3, GNAI1, GNAI2, GNAI3, GNAT3, GNB1, GNG2, GPER1, GPR17, GPR18, GPR183, GPR31, GPR37, GPR37L1, GRM2, GRM3, GRM4, GRM6, GRM7, GRM8, HCAR1, HCAR2, HCAR3, HEBP1, HRH4, HTR1B, HTR1D, HTR1E, HTR1F, HTR5A, INSL5, KNG1, LPAR1, LPAR2, LPAR3, LPAR5, MCHR1, MCHR2, MT-RNR2, MTNR1A, MTNR1B, NMS, NMU, NMUR1, NMUR2, NPB, NPBWR1, NPBWR2, NPW, NPY, NPY1R, NPY2R, NPY4R, NPY5R, OPRD1, OPRK1, OPRL1, OPRM1, OXER1, OXGR1, P2RY12, P2RY13, P2RY14, P2RY4, PDYN, PENK, PF4, PMCH, PNOC, POMC, PPBP, PPY, PSAP, PTGDR2.
- GPSM3 inhibits (-) [inhibition] PTGER3, PYY, RLN3, RXFP3, RXFP4, S1PR2, S1PR3, S1PR4, S1PR5, SAA1, SST, SSTR1, SSTR2, SSTR3, SSTR4, SSTR5, SUCNR1, TAS1R1, TAS1R2, TAS1R3, TAS2R1, TAS2R10, TAS2R13, TAS2R14, TAS2R16, TAS2R19, TAS2R20, TAS2R3, TAS2R30, TAS2R31, TAS2R38, TAS2R39, TAS2R4, TAS2R40, TAS2R41, TAS2R42, TAS2R43, TAS2R45, TAS2R46, TAS2R5, TAS2R50, TAS2R60, TAS2R7, TAS2R8, TAS2R9.